A drug

Properties
  Formula: C32H26N4O2. HCl
  Exact mass: 534.1823
  Mol weight: 535.03

Efficacy
  Diuretic, Vasopressin receptor antagonist

Targets
  AVPR1A
  AVPR2

Pathways of the targets
  Neuroactive ligand-receptor interaction (hsa04080)
  Vasopressin-regulated water reabsorption (hsa04962)

Metabolism
  Enzyme: CYP3A

Interactions
  CYP inhibition: CYP3A

Class
  Cardiovascular agent
  DG01506  Arginine vasopressin receptor 2 (AVPR2) antagonist
  Metabolizing enzyme substrate
  DG01633  CYP3A/CYP3A4 substrate
  Metabolizing enzyme inhibitor
  DG02852  CYP3A/CYP3A4 inhibitor

The drug described above: Conivaptan hydrochloride (JAN/USAN)
KEGG drug D01236
Also called: Vaprisol (TN)

Classification
  Anatomical Therapeutic Chemical (ATC) classification > C CARDIOVASCULAR SYSTEM > C03 DIURETICS > C03X OTHER DIURETICS > C03XA Vasopressin antagonists > C03XA02 Conivaptan
  Drug groups > Cardiovascular agent > DG01506  Arginine vasopressin receptor 2 (AVPR2) antagonist > DG00276  Conivaptan
  Drug groups > Metabolizing enzyme substrate > DG01633  CYP3A/CYP3A4 substrate > DG00276  Conivaptan
  Drug groups > Metabolizing enzyme inhibitor > DG02852  CYP3A/CYP3A4 inhibitor > DG00276  Conivaptan
  Target-based classification of drugs > G Protein-coupled receptors > Rhodopsin family > Vasopressin > AVPR1A
  Target-based classification of drugs > G Protein-coupled receptors > Rhodopsin family > Vasopressin > AVPR2
  New drug approvals in the USA [br08319.html] > New molecular entities and new therapeutic biological products
  New drug approvals in the USA, Europe and Japan [br08328.html] > Approval dates by FDA, EMA and PMDA
  Drug metabolizing enzymes and transporters [br08309.html] > Drug metabolizing enzymes

Comment
  Treatment of hyponatremia and congestive heart failure
  ATC code: C03XA02
  Chemical structure group: DG00276

Cross-references
  CAS: 168626-94-6
  PubChem: 7848299
  LigandBox: D01236
